A glycan

## Properties
  Mass: 1039 (Cer)
  Composition: (Gal)2 (GalNAc)1 (Glc)1 (GlcNAc)1 (LFuc)1 (Cer)1

## Pathways
  Glycosphingolipid biosynthesis - lacto and neolacto series (map00601)
  Metabolic pathways (map01100)
  Malaria (map05144)

## Networks
  Blood group carbohydrate antigen biosynthesis (nt06035)

## Classification
  Lipids > SP  Sphingolipids > SP05 Neutral glycosphingolipids > SP0505 Galbeta1-4GlcNAcbeta1-3Galbeta1-4Glc- (Neolacto series)
  Blood groups and carbohydrate antigens [br08110.html] > ABO blood group
  Glycan epitopes [br08111.html]

This glycan is Type II A antigen.
KEGG glycan G00054
Also called: (Gal)2 (GalNAc)1 (Glc)1 (GlcNAc)1 (LFuc)1 (Cer)1

## Comment
  Same as: C22471
